# SOX21 (SRY-box transcription factor 21)

Organism: Homo sapiens
Source: CollecTRI2
Regulator class: DNA-binding transcription factor
Content: signed links from curated resources and from text mining of abstracts (ExTRI2); counts in brackets are statements of an increase or a decrease

Activated targets (6):
- GFAP (glial fibrillary acidic protein): ExTRI2; PMID 20824710
- OPRM1 (opioid receptor mu 1): GOA; PMID 12446692
- GATA3 (GATA binding protein 3): ExTRI2; PMID 29867344
- S100B (S100 calcium binding protein B): ExTRI2; PMID 23463365
- CNP (2',3'-cyclic nucleotide 3' phosphodiesterase): ExTRI2; PMID 23463365
- BHLHE22 (basic helix-loop-helix family member e22): ExTRI2; PMID 29867344

Repressed targets (6):
- ANAPC10 (anaphase promoting complex subunit 10): ExTRI2; PMID 32674056
- CDX2 (caudal type homeobox 2): ExTRI2 (0 up, 2 down); PMID 22902753, 27015307
- HES5 (hes family bHLH transcription factor 5): ExTRI2, NTNU Curated (0 up, 5 down); PMID 22956844
- SMAD3 (SMAD family member 3): ExTRI2; PMID 32674056
- SOX2 (SRY-box transcription factor 2): ExTRI2 (0 up, 3 down); PMID 20824710
- WNT8B (Wnt family member 8B): ExTRI2; PMID 31761677
